Candidate Homo sapiens genes, from OCR of the figure and alias matching: LAT2, GRB2, PTEN, PDK1, LAT

Caption: Proposed mechanism of alkylphospholipid (ODPC)-induced raft-based inhibition of cell signaling. A, lipid rafts are membrane domains enriched in shingolipids (green) and cholesterol (blue) that serve as a scaffold for signaling through growth factor receptors (purple). The correct assembly of lipid rafts containing adaptor proteins such as LAT2 and Grb2 is essential for proper signaling of the AKT survival pathway (shown in A). Alkylphospholipids (ODPC) disrupt the assembly of lipid rafts, displacing raft-associated adaptor proteins. As a result, signal transduction is inhibited (shown in B). ODPC, 10-(octyloxy) decyl-2-(trimethylammonium) ethyl phosphate; PI3K, phosphatidylinositol 3-kinases; Grb2, growth factor receptor-bound protein 2; LAT2, linker for activation of T-cell family member 2; PTEN, phosphatase and tensin homolog; PDK1, phosphoinositide-dependent protein kinase 1); AKT, v-AKT murine thymoma viral oncogene homolog 1; PIP2, phosphatidylinositol (3,4)-bisphosphate; PIP3, phosphatidylinositol (3,4,5)-trisphosphate.
Paper: Linker for Activation of T-cell Family Member2 (LAT2) a Lipid Raft Adaptor Protein for AKT Signaling, Is an Early Mediator of Alkylphospholipid Anti-leukemic Activity . Carolina H. Thomé, et al. Mol Cell Proteomics. 2012 Dec;11(12):1898-1912. PMC3518132, F8
Pathway figure: Alkylphospholipid (ODPC)-induced raft-based inhibition of cell signaling
